Data on one enzyme class from the literature (BRENDA) (part 2 of 2)
Inhibitors (-) in Salmo salar: sesamin (mechanism-based inhibition with decrease in the IC50 value when 5 min pre-incubation step is included) [Wagner 2013]
IC50 in Salmo salar: 0.0152 mM for sesamin (25°C, pH 7.4, 5 min preincubation in presence of NADPH) [Wagner 2013]; 0.0617 mM for sesamin (25°C, pH 7.4) [Wagner 2013]
Localisation in Salmo salar: microsome [Wagner 2013]
Source tissue in Salmo salar: liver [Wagner 2013]
Natural substrates and products in Rhodococcus opacus RKJ300: 4-nitrophenol + NAD(P)H + H+ + O2 -> 4-nitrocatechol + NAD(P)+ + H2O [Min 2014]; 4-nitrophenol + NADH + H+ + O2 -> 4-nitrocatechol + NAD+ + H2O [Guo 2021]
Substrates and products in Rhodococcus opacus RKJ300: 2-chloro-4-nitrophenol + NADH + H+ + O2 -> 2-chloro-4-nitrocatechol + NAD+ + H2O [Guo 2021]; 2-chloro-4-nitrophenol + NADPH + O2 -> 1,2,4-trihydroxybenzene + ? [Guo 2021]; 4-nitrocatechol + NADH + H+ + O2 -> 4-nitrobenzene-1,2,3-triol + NAD+ + H2O [Guo 2021]; PnpA1 is the oxygenase component of the two-component PNP 2-monooxygenase from Gram-positive Rhodococcus imtechensis strain RKJ300. It also catalyzes the hydroxylation of 4-nitrocatechol (4NC) and 2-chloro-4-nitrophenol (2C4NP) [Guo 2021]
Natural substrates and products in Rhodococcus opacus JCM 13270: 4-nitrophenol + NADH + H+ + O2 -> 4-nitrocatechol + NAD+ + H2O [Guo 2021]
Substrates and products in Rhodococcus opacus JCM 13270: 2-chloro-4-nitrophenol + NADH + H+ + O2 -> 2-chloro-4-nitrocatechol + NAD+ + H2O [Guo 2021]; 2-chloro-4-nitrophenol + NADPH + O2 -> 1,2,4-trihydroxybenzene + ? [Guo 2021]; 4-nitrocatechol + NADH + H+ + O2 -> 4-nitrobenzene-1,2,3-triol + NAD+ + H2O [Guo 2021]; PnpA1 is the oxygenase component of the two-component PNP 2-monooxygenase from Gram-positive Rhodococcus imtechensis strain RKJ300. It also catalyzes the hydroxylation of 4-nitrocatechol (4NC) and 2-chloro-4-nitrophenol (2C4NP) [Guo 2021]
Natural substrates and products in Lysinibacillus sphaericus JS905: 4-nitrophenol + NAD(P)H + H+ + O2 -> 4-nitrocatechol + NAD(P)+ + H2O [Kallubai 2015b]

Enzyme: EC 1.14.13.29: 4-nitrophenol 2-monooxygenase.
Protein in Salmo salar: studied in [Wagner 2013]
Names used in Salmo salar: PPH [Wagner 2013]
Protein in Rhodococcus opacus RKJ300: studied in [Min 2014, Guo 2021]
Protein in Rhodococcus opacus JCM 13270: studied in [Guo 2021]
Protein in Arthrobacter sp. JS443: studied in [Kallubai 2015a]
Names used in Arthrobacter sp. JS443: PNP monooxygenase [Kallubai 2015a]
Protein in Lysinibacillus sphaericus JS905: studied in [Kallubai 2015b]

References:
[Wagner 2013] Wagner, L.; Zlabek, V.; Trattner, S.; Zamaratskaia, G. In vitro inhibition of 7-ethoxyresorufin-O-deethylase (EROD) and p-nitrophenol hydroxylase (PNPH) activities by sesamin in hepatic microsomes from two fish species (2013), Mol. Biol. Rep., 40, 457-462.
[Min 2014] Min, J.; Zhang, J.J.; Zhou, N.Y. The gene cluster for para-nitrophenol catabolism is responsible for 2-chloro-4-nitrophenol degradation in Burkholderia sp. strain SJ98 (2014), Appl. Environ. Microbiol., 80, 6212-6222 .
[Kallubai 2015a] Kallubai, M.; Amineni, U.; Mallavarapu, M.; Kadiyala, V. In silico approach to support that p-nitrophenol monooxygenase from Arthrobacter sp. strain JS443 catalyzes the initial two sequential monooxygenations (2015), Interdiscip. Sci., 7, 157-167 .
[Kallubai 2015b] Kallubai, M.; Amineni, U.; Mallavarapu, M.; Kadiyala, V. In silico approach to support that p-nitrophenol monooxygenase from Arthrobacter sp. strain JS443 catalyzes the initial two sequential monooxygenations (2015), Interdiscip. Sci. Comput. Life Sci., 7, 157-167 .
[Guo 2021] Guo, Y.; Li, D.F.; Zheng, J.; Xu, Y.; Zhou, N.Y. Single-component and two-component para-nitrophenol monooxygenases structural basis for their catalytic difference (2021), Appl. Environ. Microbiol., 87, e0117121 .